Category: Mitochondrion outer membrane
Organism: Homo sapiens
Source: UniProt keyword, keyword

Members (159):
ABCB6, ACSL1, ACSL3, ACSL4, ACSL5, ACSL6, AKAP1, ARMC1, ARMC10, ARMC12, ARMCX1, ARMCX2, ARMCX3, ARMCX6, ATAD1, ATF2, BAD, BAK1, BAX, BCL2, BCL2L1, BID, BNIP3, BNIP3L, BOK, BRI3BP, CISD1, CISD2, CNR1, COX14, CPT1A, CPT1B, CYB5B, CYB5R3, DELE1, DMPK, DNAJC11, DNM1L, EXD2, FAM210B, FATE1, FBXL4, FIS1, FOXO3, FUNDC1, FUNDC2, GDAP1, GK, GK2, GK3
GPAM, GPAT2, HADHB, HK1, HK2, KMO, LETMD1, LRRK2, MAOA, MAOB, MAPKAP1, MARCHF5, MAVS, MFF, MFI, MFN1, MFN2, MGARP, MGST1, MGST3, MIEF1, MIEF2, MIGA1, MIGA2, MISFA, MLXIP, MOAP1, MSTO1, MTARC1, MTARC2, MTCH1, MTCH2, MTFR1L, MTOR, MTX1, MTX2, MTX3, MUL1, MYO19, MYOC, NEU4, NLRX1, NME3, PDE2A, PGAM5, PGR, PGRMC1, PI4KB, PIGBOS1, PINK1
PLA2G2A, PLD6, PPP1R15A, PPP2R2B, PRKN, PRNP, PTRH2, QTRT1, QTRT2, RAB32, RHOT1, RHOT2, RMDN3, RNF185, RPS6KB1, RSAD2, RTN4IP1, SAMM50, SFXN2, SH3GLB1, SLC11A2, SLC25A46, SLC25A47, SLC44A1, SLC44A2, SLC8A3, SMIM26, SNN, SOX10, SPATA18, SPATA19, STING1, STMP1, SYNJ2BP, TAFAZZIN, THG1L, TOMM20, TOMM20L, TOMM22, TOMM34, TOMM40, TOMM40L, TOMM5, TOMM6, TOMM7, TOMM70, TRAF3IP3, TRIM14, UBB, UBC
USP30, VAMP1, VAT1, VDAC1, VDAC2, VDAC3, VPS13A, VPS13C, ZNFX1